Possible Homo sapiens genes, matched automatically to the figure's text: WNT10B, FZD8, FZD7, FZD5, FZD10, WNT2B, FZD6, LRP6, FZD2, WNT6, WNT8A, WNT8B, WNT5A, WNT4, WNT16, WNT9A, WNT1, WNT10A, WNT5B, WNT3A, FZD4, WNT7A, WNT7B, WNT11, LRP5, WNT2, FZD9, FZD1, WNT9B, FZD3, WNT3

Caption: In the presence of sclerostin-neutralizing monoclonal antibodies (Scl-Ab), the osteocyte-produced Wnt signaling pathway antagonist sclerostin is prevented from binding to the Wnt co-receptor LRP5/6. Sclerostin sequestration allows the Wnt signaling pathway agonist Wnt to bind to the Frizzled-LRP5/6 complex, thereby stimulating Wnt pathway signaling within osteoblasts to increase osteoblast activity and ultimately promote increased bone formation.
Paper: Inhibitors of Sclerostin – Emerging Concepts. Matthew T. Drake, et al. Curr Opin Rheumatol. ;26(4):447-452. PMC4138969, F1
Pathway figure: In the presence of sclerostin-neutralizing monoclonal antibodies (Scl-Ab), the osteocyte-produced Wnt signaling pathway antagonist sclerostin is prevented from binding to the Wnt co-receptor LRP5/6
